Curated lipid reactions of one Mus musculus enzyme (SwissLipids):

- 1,2-diacyl-sn-glycero-3-phosphate + H2O => phosphate + 1,2-diacyl-sn-glycerol [RHEA:27430]

The entry described above is Lpin3 (Phosphatidate phosphatase LPIN3, Q99PI4), Mus musculus.